N-acetyl-alpha-D-glucosamine (cpd23469) in ModelSEED biochemistry

formula C8H15NO6, charge 0, mass 221.0; SMILES CC(=O)N[C@@H]1[C@@H](O)[C@H](O)[C@@H](CO)O[C@@H]1O; InChIKey OVRNDRQMDRJTHS-PVFLNQBWSA-N

Synonyms: 2-(acetylamino)-2-deoxy-alpha-D-glucopyranose; 2-acetamido-2-deoxy-alpha-D-glucopyranose; WURCS=2.0/1,1,0/[a2122h-1a_1-5_2*NCC/3=O]/1/; alpha-D-GlcNAc; alpha-GlcNAc

KEGG C20328; MetaCyc CPD-12541; ChEBI 44278

Formed in:
- H2O + ALPHA_ACETYLGLUCOSAMINIDES <=> N-acetyl-alpha-D-glucosamine + RH (rxn17968, EC 3.2.1.50)
- H2O [inside] + ATP [inside] + N-acetyl-alpha-D-glucosamine [outside] => ADP [inside] + Phosphate [inside] + H+ [inside] + N-acetyl-alpha-D-glucosamine [inside] (rxn18399, EC 3.6.3.17)
- H2O + Protein-N-acetyl-D-glucosamine-L-thr <=> N-acetyl-alpha-D-glucosamine + Proteins-L-Threonines (rxn22217, EC 3.2.1.169)
- H2O + Protein-N-acetyl-D-glucosamin-L-serine <=> N-acetyl-alpha-D-glucosamine + Protein-L-serines (rxn22218, EC 3.2.1.169)
- H2O + D-Glc-NAc--Glycoproteins <=> N-acetyl-alpha-D-glucosamine + Glycoprotein-L-serine-or-L-threonine (rxn40663, EC 3.2.1.169)
- H2O + ALPHA_ACETYLGLUCOSAMINIDES <=> Alcohol + N-acetyl-alpha-D-glucosamine (rxn47483, EC 3.2.1.50)
Consumed in:
- H2O + NAD + N-acetyl-alpha-D-glucosamine <=> NADH + 2 H+ + N-Acetyl-D-glucosaminate (rxn20228, EC 1.1.1.240)
- H+ [inside] + N-acetyl-alpha-D-glucosamine [outside] + PTSH-PHOSPHORYLATED [inside] <=> Protein-Histidines [inside] + N-acetyl-alpha-D-glucosamine 6-phosphate [inside] (rxn41856, EC 2.7.1.193)